Pathway figure: Let-7 targets insulin signaling pathway and thus inhibits cancer cell metabolism
Paper: Aberrant regulation of the LIN28A/LIN28B and let-7 loop in human malignant tumors and its effects on the hallmarks of cancer. Tianzhen Wang, et al. Mol Cancer. 2015;14:125. PMC4512107, F2
Automatic matches of the figure's words to Homo sapiens gene names (unchecked): FAS, PDK1, MTOR, RICTOR, MYC, HK1, TSC2, TSC1, RHEB, EBP, LDHA, EIF4E, EIF4B
